Arabidopsis thaliana: enzymatic reactions outside pathways, EC 3.4

Source: AraCyc

Reactions:
- a dipeptide with a C-terminal L-proline + H2O => a proteinogenic amino acid + L-proline (EC 3.4.13.9; 3.4.13.9-RXN)
   enzyme: Xaa-Pro dipeptidase, encoded by AT4G29490
- a protein + 2 H2O + ATP => 2 peptide + ADP + phosphate + 3 H+ (EC 3.4.24; RXN-21299)
   enzyme: enzyme, encoded by AT1G50250, AT3G47060, AT3G02450, AT3G04340, AT2G26140, AT2G29080, AT1G06430, AT1G07510, AT2G30950, AT5G42270, AT5G53170, AT3G16290, AT5G58870, AT1G79560, AT4G23940, AT5G15250, AT5G64580
